# CPNE1 (copine 1)

Organism: Homo sapiens
Source: PhosphoSitePlus regulatory sites

Modified sites with a known effect (1):
- K157 ubiquitylation: DKKDFLGkSDPFLEF | domain C2 | function: protein degradation | process: carcinogenesis, induced; cell growth, induced | PMID 34743202

Protein type: Lipid-binding
UniProt: Q99829
